Regulon: RbsR2 regulon
Organism: Staphylococcus saprophyticus subsp. saprophyticus ATCC 15305
Source: RegPrecise 3
Regulator type: Transcription factor
Regulation mode: repressor
Size: 5 genes in 2 operons
Method: comparative genomics reconstruction; positions are relative to the first gene's start codon
Biological process: Ribose utilization
Effector: Ribose
Regulator family: LacI
Regulator locus tag: SSP1396
Regulog: RbsR2 - Staphylococcaceae

Regulated operons:
Operon rbsD-rbsA-rbsC-rbsB
  Site: TTATGTAACGGGTTACATAT at -35 (score 6.7)
  rbsD (SSP1395): D-ribose pyranase (D-ribose mutarotase) (EC 5.5.1.n1)
  rbsA (SSP1394): Ribose ABC transport system, ATP-binding protein RbsA (TC 3.A.1.2.1)
  rbsC (SSP1393): Ribose ABC transport system, permease protein RbsC (TC 3.A.1.2.1)
  rbsB (SSP1392): Ribose ABC transport system, periplasmic ribose-binding protein RbsB (TC 3.A.1.2.1)
Operon rbsR2
  Site: ATATGAAAACGGTTACATAA at -32 (score 6.4)
  rbsR2 (SSP1396): Transcriptional repressor of ribose utilization RbsR2, LacI family
